Curated chemical-gene interactions, Comparative Toxicogenomics Database
Organism: Macaca fascicularis

Interactions in context:
- ABCC1 protein results in decreased susceptibility to the compound (PMID 12657726)

Compound: Epirubicin (MeSH D015251)
